NCOA5 (nuclear receptor coactivator 5)
Signalling relations curated in SPIKE. Organism: Homo sapiens.

- Interacts with: FDPS (IP) [PMID 16713569]